Methoprene
Aedes aegypti, Comparative Toxicogenomics Database, MeSH D008726

Interactions in context:
- Methoprene analog inhibits the reaction [pyriproxyfen promotes the reaction [MET protein binds to CYC protein]] (PMID 25624480)
